# propranolol
Type: chemical
Organism: Homo sapiens
Identifier: CHEBI:8499

Targets:
propranolol (chemical) down-regulates the activity of ADRB2 by chemical inhibition. PMID 10079020
propranolol (chemical) down-regulates the activity of HTR1A by chemical inhibition. PMID 9205951